Myo-inositol biosynthesis in Mycobacterium tuberculosis (strain CDC 1551 / Oshkosh)

Class: Polyol metabolism

Sub-pathway: myo-inositol from D-glucose 6-phosphate
Step 2 of 2: Inositol-1-monophosphatase SuhB, gene suhB (MT2775), UniProt P9WKI8, EC 3.1.3.25
  a myo-inositol phosphate + H2O = myo-inositol + phosphate [RHEA:24056]
  Cofactors: Mg(2+)
  Function: Catalyzes the dephosphorylation of inositol 1-phosphate (I-1-P) to yield free myo-inositol, a key metabolite in mycobacteria.
